An enzyme

## Reaction
  (1) 5,6-dihydrouracil16 in tRNA + NAD(P)+ = uracil16 in tRNA + NAD(P)H + H+
  (2) 5,6-dihydrouracil17 in tRNA + NAD(P)+ = uracil17 in tRNA + NAD(P)H + H+

## Substrates
  5,6-dihydrouracil16 in tRNA; NAD+; NADP+; 5,6-dihydrouracil17 in tRNA

## Products
  uracil16 in tRNA; NADH; NADPH; H+; uracil17 in tRNA

This enzyme is tRNA-dihydrouridine16/17 synthase [NAD(P)+].
EC 1.3.1.88
Class: Oxidoreductases > Acting on the CH-CH group of donors > With NAD+ or NADP+ as acceptor
Systematic name: tRNA-5,6-dihydrouracil16/17:NAD(P)+ oxidoreductase
Also called: Dus1p; tRNA-dihydrouridine synthase 1

## Comment
  A flavoprotein. The enzyme specifically modifies uracil16 and uracil17 in tRNA.

## Orthologs
  tRNA-dihydrouridine synthase 1 (DUS1, K05542): human DUS1L; budding yeast DUS1; Arabidopsis AT5G67220

## History
  EC 1.3.1.88 created 2011

## References
  Xing F et al. The specificities of four yeast dihydrouridine synthases for cytoplasmic tRNAs. J Biol Chem 279:17850-60 (2004) PMID:14970222
  Xing F et al. A conserved family of Saccharomyces cerevisiae synthases effects dihydrouridine modification of tRNA. RNA 8:370-81 (2002) PMID:12003496
